A KEGG ortholog group

The ortholog described above: lactonase
KEGG ortholog K02352
Symbol: drp35
EC: 3.1.1.-
